MNXR201425: reaction in the MetaNetX namespace

Reaction: N-dodecanoylsphing-4-enine (MNXM46112) + cholesteryl 3-beta-D-glucoside (MNXM735338) = beta-D-glucosyl-N-dodecanoylsphing-4-enine (MNXM55039) + cholesterol (MNXM726122)
Mass and charge balanced.
Compounds:
- N-dodecanoylsphing-4-enine (MNXM46112; chebi:72956), C30H59NO3, charge 0, SMILES CCCCCCCCCCCCC/C=C/[C@@H](O)[C@H](CO)NC(=O)CCCCCCCCCCC
- cholesteryl 3-beta-D-glucoside (MNXM735338; chebi:17495), C33H56O6, charge 0, SMILES CC(C)CCC[C@@H](C)[C@H]1CC[C@H]2[C@@H]3CC=C4C[C@@H](O[C@@H]5O[C@H](CO)[C@@H](O)[C@H](O)[C@H]5O)CC[C@]4(C)[C@H]3CC[C@]12C
- beta-D-glucosyl-N-dodecanoylsphing-4-enine (MNXM55039; chebi:76297), C36H69NO8, charge 0, SMILES CCCCCCCCCCCCC/C=C/[C@@H](O)[C@H](CO[C@@H]1O[C@H](CO)[C@@H](O)[C@H](O)[C@H]1O)NC(=O)CCCCCCCCCCC
- cholesterol (MNXM726122; chebi:16113), C27H46O, charge 0, SMILES CC(C)CCC[C@@H](C)[C@H]1CC[C@H]2[C@@H]3CC=C4C[C@@H](O)CC[C@]4(C)[C@H]3CC[C@]12C

The same reaction in each source database:
- Rhea 70307: beta-D-glucosyl-N-dodecanoylsphing-4-enine + cholesterol = N-dodecanoylsphing-4-enine + cholesteryl 3-beta-D-glucoside
